A drug

## Properties
  Formula: C15H22FN3O6
  Exact mass: 359.1493
  Mol weight: 359.35

## Efficacy
  Antineoplastic, Antimetabolite

## Diseases
  Colorectal cancer
  Breast cancer
  Gastric cancer
  Esophageal cancer
  Pancreatic cancer

## Targets
  TYMS

## Pathways of the targets
  Pyrimidine metabolism (hsa00240)
  One carbon pool by folate (hsa00670)

## Metabolism
  Enzyme: CYP2C9

## Class
  Antineoplastic
  DG02018  Antimetabolite
  DG01958  Nucleic acid derivative, antineoplastic
  DG01935  Fluoropyrimidine antineoplastic
  Metabolizing enzyme substrate
  DG01642  CYP2C9 substrate

Name of this drug: Capecitabine (JAN/USP/INN)
KEGG drug D01223
Also called: Xeloda (TN)

## Products
  CAPECITABINE (Accord Healthcare), CAPECITABINE (American Health Packaging), CAPECITABINE (Amneal Pharmaceuticals LLC), CAPECITABINE (Areva Pharmaceuticals), CAPECITABINE 150MG (Armas Pharmaceuticals), CAPECITABINE 500MG (Armas Pharmaceuticals), CAPECITABINE (Ascend Laboratories), CAPECITABINE (Aurobindo Pharma Limited), CAPECITABINE (AvPAK), CAPECITABINE (BluePoint Laboratories), CAPECITABINE (CELLTRION USA), CAPECITABINE (Cipla USA), CAPECITABINE (Dr. Reddy's Laboratories Limited), CAPECITABINE (Golden State Medical Supply), CAPECITABINE (Hikma Pharmaceuticals USA), CAPECITABINE (Lifestar Pharma LLC), CAPECITABINE (MSN LABORATORIES PRIVATE LIMITED), CAPECITABINE (Mylan Institutional), CAPECITABINE (Mylan Pharmaceuticals), CAPECITABINE (Northstar RxLLC), CAPECITABINE (Novadoz Pharmaceuticals LLC), CAPECITABINE (Rising Pharmaceuticals), CAPECITABINE (Sun Pharmaceutical Industries), CAPECITABINE (Teva Pharmaceuticals USA)

## Classification
  Anatomical Therapeutic Chemical (ATC) classification > L ANTINEOPLASTIC AND IMMUNOMODULATING AGENTS > L01 ANTINEOPLASTIC AGENTS > L01B ANTIMETABOLITES > L01BC Pyrimidine analogues > L01BC06 Capecitabine
  USP drug classification > Antineoplastics > Antimetabolites > Capecitabine
  Therapeutic category of drugs in Japan > 4  Agents affecting cellular function > 42  Antineoplastics > 422  Antimetabolites > 4223  Fluorouracils
  Drug groups > Antineoplastic > DG02018  Antimetabolite > DG01958  Nucleic acid derivative, antineoplastic > DG01935  Fluoropyrimidine antineoplastic
  Drug groups > Metabolizing enzyme substrate > DG01642  CYP2C9 substrate
  Drug classes > Antineoplastic > DG02018  Antimetabolite
  Target-based classification of drugs > Enzymes > Transferases (EC2) > Methyltransferases > TYMS
  New drug approvals in Europe [br08329.html] > European public assessment reports (EPAR) authorised medicine
  New drug approvals in Japan [br08318.html] > Drugs with new active ingredients
  Drug metabolizing enzymes and transporters [br08309.html] > Drug metabolizing enzymes
  Pharmacogenomic biomarkers [br08341.html] > Polymorphisms and mutations affecting drug response

## Comment
  Active form of prodrug: Fluorouracil
  Same as: C12650
  Therapeutic category: 4223
  ATC code: L01BC06
  Product: D01223<JP/US>

## Cross-references
  CAS: 154361-50-9
  PubChem: 7848286
  LigandBox: D01223
  NIKKAJI: J949.163E
